Organism: Homo sapiens
Type: enzyme
General function: Involved in protein disulfide oxidoreductase activity
Domains: DSBA (PF01323)

## Reactions
RX+Glutathione = HX+R-S-glutathione (experimental data)
RX+Glutathione = Halide + R-S-Glutathione (experimental data; R03522)
Naphthalene epoxide + Glutathione = (1R)-Hydroxy-(2R)-glutathionyl-1,2-dihydronaphthalene (experimental data; R07002)
(1S,2R)-Naphthalene 1,2-oxide + Glutathione = (1R)-Glutathionyl-(2R)-hydroxy-1,2-dihydronaphthalene (experimental data; R07003)
(1S,2R)-Naphthalene 1,2-oxide + Glutathione = (1S)-Hydroxy-(2S)-glutathionyl-1,2-dihydronaphthalene (experimental data; R07004)
1-Nitronaphthalene-7,8-oxide + Glutathione = 1-Nitro-7-hydroxy-8-glutathionyl-7,8-dihydronaphthalene (experimental data; R07023)
1-Nitronaphthalene-7,8-oxide + Glutathione = 1-Nitro-7-glutathionyl-8-hydroxy-7,8-dihydronaphthalene (experimental data; R07024)
1-Nitronaphthalene-5,6-oxide + Glutathione = 1-Nitro-5-hydroxy-6-glutathionyl-5,6-dihydronaphthalene (experimental data; R07025)
1-Nitronaphthalene-5,6-oxide + Glutathione = 1-Nitro-5-glutathionyl-6-hydroxy-5,6-dihydronaphthalene (experimental data; R07026)
Bromobenzene-3,4-oxide + Glutathione = 3,4-Dihydro-3-hydroxy-4-S-glutathionyl bromobenzene (experimental data; R07069)
Bromobenzene-2,3-oxide + Glutathione = 2,3-Dihydro-2-S-glutathionyl-3-hydroxy bromobenzene (experimental data; R07070)
Benzo[a]pyrene-4,5-oxide + Glutathione = 4,5-Dihydro-4-hydroxy-5-S-glutathionyl-benzo[a]pyrene (experimental data; R07083)
reaction R07084 (experimental data)
2,2-Dichloroacetaldehyde + Glutathione = S-(2,2-Dichloro-1-hydroxy)ethyl glutathione (experimental data; R07091)
reaction R07092 (experimental data)
reaction R07093 (experimental data)
reaction R07094 (experimental data)
reaction R07100 (experimental data)
reaction R07113 (experimental data)
reaction R07116 (experimental data)
reaction R08280 (experimental data)

## Associated metabolites
Glutathione; Sulfate; Water; Hydrochloric acid

## Gene Ontology
Component: cell part; outer membrane-bounded periplasmic space; periplasmic space
Function: oxidoreductase activity; oxidoreductase activity, acting on a sulfur group of donors; disulfide oxidoreductase activity; protein disulfide oxidoreductase activity; catalytic activity

## References
PMID 12690205, PMID 11181995

Protein: Glutathione S-transferase kappa 1 (gene LOC51064, UniProt Q6FII1, HMDBP09356); also called SubName: Glutathione S-transferase kappa 1, isoform CRA_d, SubName: LOC51064 protein, SubName: cDNA FLJ78056